Propranolol
Rattus norvegicus, Comparative Toxicogenomics Database, MeSH D011433

Propranolol results in increased expression of mRNA:
- Adrb1, Adrb2, Gnas (PMID 20668454)
- Myh7, Nppa (PMID 17592507)
- Bcl2 (PMID 11218852)
- Fgf1 (PMID 15264218)
- Il10 (PMID 16908771)
- Lepr (PMID 24250662)

Propranolol results in increased expression of protein:
- Bax (PMID 35738838)
- Fos (PMID 22236039)
- Lep (PMID 24250662)
- Tnf (PMID 11752888)

Propranolol binds to protein:
- Adrb1, Adrb2 (PMID 11483288)
- Htr1b (PMID 11888550)

Propranolol results in decreased expression of mRNA:
- Bax, Casp3, Fas (PMID 11218852)

Propranolol results in increased cleavage of protein:
- Casp3, Casp9 (PMID 35738838)

Propranolol affects the localization of protein:
- Gja1 (PMID 17445419)
- Hpca (PMID 21078978)

Propranolol results in decreased activity of protein:
- Gk (PMID 12736183)
- Ren (PMID 145319)

Propranolol affects the activity of protein modified form:
- Nppa, Nppb (PMID 1363893)

Propranolol results in decreased expression of protein:
- Prkca, Prkcd (PMID 20668454)

Propranolol results in decreased susceptibility to protein:
- Adm (PMID 9845272)

Propranolol affects the activity of protein:
- Calca (PMID 10075105)

Propranolol results in decreased phosphorylation of protein:
- Gsk3b (PMID 22982863)

Propranolol results in decreased secretion of protein:
- Il1b (PMID 16386803)

Propranolol affects the expression of mRNA:
- Nefh (PMID 22954530)

Propranolol affects the expression of:
- Nos3 (PMID 10889169)

Propranolol results in increased secretion of protein:
- Pomc (PMID 22236039)

Interactions in context:
- Propranolol inhibits the reaction [Parathion results in increased expression of AANAT protein] (PMID 10685507)
- Propranolol promotes the reaction [ADA protein results in decreased susceptibility to Norepinephrine] (PMID 7949234)
- Propranolol binds to and results in decreased activity of ADRB1 protein (PMID 11425575)
- Propranolol inhibits the reaction [CGP 12177 binds to ADRB1 protein] (PMID 2462161)
- Propranolol inhibits the reaction [Dihydroalprenolol binds to ADRB1 protein] (PMID 2462161)
- Propranolol binds to and results in decreased activity of ADRB2 protein (PMID 11425575, 2897299)
- Propranolol inhibits the reaction [CGP 12177 binds to ADRB2 protein] (PMID 2462161)
- Propranolol inhibits the reaction [Dihydroalprenolol binds to ADRB2 protein] (PMID 2462161)
- Propranolol inhibits the reaction [Isoproterenol results in increased secretion of and results in increased activity of AMY1A protein] (PMID 21173550)
- Propranolol inhibits the reaction [Terbutaline results in increased expression of ATP1A1 mRNA] (PMID 9700104)
- Fat Emulsions, Intravenous inhibits the reaction [Propranolol results in increased expression of BAX protein] (PMID 35738838)
- Propranolol promotes the reaction [CALCA protein affects the susceptibility to Norepinephrine] (PMID 18055875)
- Acetylcysteine inhibits the reaction [Propranolol results in increased cleavage of CASP3 protein] (PMID 35738838)
- Fat Emulsions, Intravenous inhibits the reaction [Propranolol results in increased cleavage of CASP3 protein] (PMID 35738838)
- Fat Emulsions, Intravenous inhibits the reaction [Propranolol results in increased cleavage of CASP9 protein] (PMID 35738838)
- Propranolol inhibits the reaction [Phenylephrine results in increased phosphorylation of and results in increased activity of CREB1 protein] (PMID 15522277)
- Propranolol affects the reaction [Norepinephrine affects the expression of and affects the secretion of CRH protein] (PMID 3497798)
- Propranolol inhibits the reaction [acephate results in increased expression of CRH mRNA] (PMID 12039681)
- Propranolol inhibits the reaction [acephate results in increased secretion of CRH protein] (PMID 12039681)
- Propranolol inhibits the reaction [methamidophos results in increased expression of CRH mRNA] (PMID 12039681)
- Propranolol inhibits the reaction [methamidophos results in increased secretion of CRH protein] (PMID 12039681)
- Propranolol inhibits the reaction [Clenbuterol inhibits the reaction [Lipopolysaccharides results in decreased activity of CYP1A1 protein]] (PMID 15710352)
- Propranolol inhibits the reaction [Isoproterenol inhibits the reaction [Lipopolysaccharides results in decreased activity of CYP1A1 protein]] (PMID 15710352)
- Propranolol inhibits the reaction [Clenbuterol inhibits the reaction [Lipopolysaccharides results in decreased activity of CYP1A2 protein]] (PMID 15710352)
- Propranolol inhibits the reaction [Isoproterenol inhibits the reaction [Lipopolysaccharides results in decreased activity of CYP1A2 protein]] (PMID 15710352)
- Propranolol inhibits the reaction [CYP2D2 protein results in increased metabolism of 3-(2-(N,N-diethyl-N-methylammonium)ethyl)-7-methoxy-4-methylcoumarin] (PMID 19858067)
- Propranolol inhibits the reaction [Isoproterenol results in increased expression of EGR1 protein] (PMID 15621046)
- Mn(III) 5,10,15,20-tetrakis(N-methylpyridinium-2-yl)porphyrin inhibits the reaction [[Norepinephrine co-treated with Propranolol] results in increased phosphorylation of ELK1 protein] (PMID 11880281)
- [Norepinephrine co-treated with Propranolol] results in increased phosphorylation of ELK1 protein (PMID 11880281)
- Propranolol inhibits the reaction [3-(N-phenylamino)-1,2-propanediol 1,2-dioleoyl ester analog results in increased expression of FOS mRNA] (PMID 15501433)
- Propranolol inhibits the reaction [Ethanol results in increased expression of FOS protein] (PMID 22236039)
- Propranolol inhibits the reaction [Haloperidol results in increased expression of FOS protein] (PMID 9748542)
- Propranolol inhibits the reaction [Isoproterenol results in increased expression of FOS] (PMID 7905536)
- Propranolol inhibits the reaction [Amphetamine inhibits the reaction [3-acetylpyridine results in increased expression of GAD1 mRNA]] (PMID 8774452)
- Propranolol inhibits the reaction [Clenbuterol inhibits the reaction [3-acetylpyridine results in increased expression of GAD1 mRNA]] (PMID 8774452)
- Propranolol inhibits the reaction [Isoproterenol results in increased palmitoylation of GNAS protein] (PMID 9732414)
- Propranolol inhibits the reaction [Norepinephrine results in increased expression of IL6 mRNA] (PMID 12619890)
- Propranolol inhibits the reaction [Ozone results in increased expression of IL6 mRNA] (PMID 29247675)
- Propranolol inhibits the reaction [Ozone results in increased expression of IL6 protein] (PMID 29247675)
- Propranolol inhibits the reaction [Norepinephrine results in increased expression of LPL mRNA] (PMID 9032464)
- 4-(2-aminoethyl)benzenesulfonylfluoride inhibits the reaction [[Norepinephrine co-treated with Propranolol] results in increased phosphorylation of MAPK1 protein] (PMID 11880281)
- Cadmium Chloride inhibits the reaction [[Norepinephrine co-treated with Propranolol] results in increased phosphorylation of MAPK1 protein] (PMID 11880281)
- cadmium sulfate inhibits the reaction [[Norepinephrine co-treated with Propranolol] results in increased phosphorylation of MAPK1 protein] (PMID 11880281)
- diphenyleneiodonium inhibits the reaction [[Norepinephrine co-treated with Propranolol] results in increased phosphorylation of MAPK1 protein] (PMID 11880281)
- Mn(III) 5,10,15,20-tetrakis(N-methylpyridinium-2-yl)porphyrin inhibits the reaction [[Norepinephrine co-treated with Propranolol] results in increased phosphorylation of MAPK1 protein] (PMID 11880281)
- N,N'-bis(salicylideneamino)ethane-manganese(II) inhibits the reaction [[Norepinephrine co-treated with Propranolol] results in increased phosphorylation of MAPK1 protein] (PMID 11880281)
- [Norepinephrine co-treated with Propranolol] results in increased phosphorylation of MAPK1 protein (PMID 11880281)
- oxophenylarsine inhibits the reaction [[Norepinephrine co-treated with Propranolol] results in increased phosphorylation of MAPK1 protein] (PMID 11880281)
- Prazosin inhibits the reaction [[Norepinephrine co-treated with Propranolol] results in increased phosphorylation of MAPK1 protein] (PMID 11880281)
- Propranolol inhibits the reaction [Colforsin results in increased activity of MAPK1 protein] (PMID 11093795)
- Propranolol inhibits the reaction [Isoproterenol results in increased activity of MAPK1 protein] (PMID 11093795)
- 4-(2-aminoethyl)benzenesulfonylfluoride inhibits the reaction [[Norepinephrine co-treated with Propranolol] results in increased phosphorylation of MAPK3 protein] (PMID 11880281)
- Cadmium Chloride inhibits the reaction [[Norepinephrine co-treated with Propranolol] results in increased phosphorylation of MAPK3 protein] (PMID 11880281)
- cadmium sulfate inhibits the reaction [[Norepinephrine co-treated with Propranolol] results in increased phosphorylation of MAPK3 protein] (PMID 11880281)
- diphenyleneiodonium inhibits the reaction [[Norepinephrine co-treated with Propranolol] results in increased phosphorylation of MAPK3 protein] (PMID 11880281)
- Mn(III) 5,10,15,20-tetrakis(N-methylpyridinium-2-yl)porphyrin inhibits the reaction [[Norepinephrine co-treated with Propranolol] results in increased phosphorylation of MAPK3 protein] (PMID 11880281)
- N,N'-bis(salicylideneamino)ethane-manganese(II) inhibits the reaction [[Norepinephrine co-treated with Propranolol] results in increased phosphorylation of MAPK3 protein] (PMID 11880281)
- [Norepinephrine co-treated with Propranolol] results in increased phosphorylation of MAPK3 protein (PMID 11880281)
- oxophenylarsine inhibits the reaction [[Norepinephrine co-treated with Propranolol] results in increased phosphorylation of MAPK3 protein] (PMID 11880281)
- Prazosin inhibits the reaction [[Norepinephrine co-treated with Propranolol] results in increased phosphorylation of MAPK3 protein] (PMID 11880281)
- Propranolol inhibits the reaction [Colforsin results in increased activity of MAPK3 protein] (PMID 11093795)
- Propranolol inhibits the reaction [Isoproterenol results in increased activity of MAPK3 protein] (PMID 11093795)
- Propranolol promotes the reaction [Norepinephrine results in increased expression of MYH7 mRNA] (PMID 17592507)
- Propranolol promotes the reaction [Phenylephrine results in increased expression of MYH7 mRNA] (PMID 17592507)
- Propranolol inhibits the reaction [Isoproterenol results in increased expression of NGF mRNA] (PMID 2174743, 2853697)
- Propranolol inhibits the reaction [Isoproterenol results in increased expression of NPPA mRNA] (PMID 10997724)
- Propranolol promotes the reaction [Norepinephrine results in increased expression of NPPA mRNA] (PMID 17592507)
- Propranolol promotes the reaction [Phenylephrine results in increased expression of NPPA mRNA] (PMID 17592507)
- Propranolol inhibits the reaction [Isoproterenol results in increased expression of PENK mRNA] (PMID 1363325)
- Propranolol inhibits the reaction [Isoproterenol results in decreased expression of and results in decreased phosphorylation of PLN protein] (PMID 10997724)
- Propranolol inhibits the reaction [Isoproterenol results in increased expression of PTPN5 protein] (PMID 17623046)
- Propranolol inhibits the reaction [ioxitalamic acid results in increased expression of REN protein] (PMID 19945959)
- Propranolol inhibits the reaction [Prazosin results in increased transport of REN protein] (PMID 3539430)
- Propranolol inhibits the reaction [Yohimbine results in increased expression of REN protein] (PMID 6323192)
- Propranolol inhibits the reaction [Terbutaline results in increased expression of SCNN1A mRNA] (PMID 9700104)
- Propranolol inhibits the reaction [Dopamine inhibits the reaction [lipopolysaccharide, E. coli O26-B6 results in increased secretion of TNF protein]] (PMID 15081246)
- Propranolol inhibits the reaction [Ozone results in increased expression of TNF mRNA] (PMID 29247675)
- Propranolol inhibits the reaction [Ozone results in increased expression of TNF protein] (PMID 29247675)
- Propranolol promotes the reaction [Lipopolysaccharides results in increased expression of TNF protein] (PMID 11752888)
- UGT1A protein results in increased glucuronidation of Propranolol (PMID 15801678)
- UGT2B protein results in increased glucuronidation of Propranolol (PMID 15801678)

Effects on cell and tissue processes:
- Propranolol promotes the reaction [Phenylpropanolamine affects adaptive thermogenesis], in Hindlimb (PMID 2010256)
- Propranolol inhibits the reaction [Colforsin inhibits the reaction [Staurosporine results in increased apoptotic DNA fragmentation]], in Heart Ventricles, Myocytes, Cardiac, Cells, Cultured (PMID 11093795)
- Propranolol inhibits the reaction [Isoproterenol inhibits the reaction [Staurosporine results in increased apoptotic DNA fragmentation]], in Heart Ventricles, Myocytes, Cardiac, Cells, Cultured (PMID 11093795)
- Fat Emulsions, Intravenous inhibits the reaction [Propranolol results in increased apoptotic process], in Myoblasts, Cardiac, Cell Line (PMID 35738838)
- [Propranolol co-treated with Norepinephrine] inhibits the reaction [Okadaic Acid results in increased apoptotic process], in Myocytes, Cardiac, Cells, Cultured (PMID 11099166)
- Propranolol inhibits the reaction [Colforsin inhibits the reaction [Staurosporine results in increased apoptotic process]], in Heart Ventricles, Myocytes, Cardiac, Cells, Cultured (PMID 11093795)
- Propranolol inhibits the reaction [Isoproterenol inhibits the reaction [Calcitriol results in increased apoptotic process]], in Cell Line, Tumor (PMID 9042612)
- Propranolol inhibits the reaction [Isoproterenol inhibits the reaction [Staurosporine results in increased apoptotic process]], in Heart Ventricles, Myocytes, Cardiac, Cells, Cultured (PMID 11093795)
- Propranolol inhibits the reaction [Isoproterenol results in increased apoptotic process], in Heart Ventricles, Myocardium, Myocytes, Cardiac (PMID 21268078)
- Propranolol inhibits the reaction [Norepinephrine inhibits the reaction [Calcitriol results in increased apoptotic process]], in Cell Line, Tumor (PMID 9042612)
- Propranolol inhibits the reaction [Norepinephrine results in increased apoptotic process], in Heart Ventricles, Myocytes, Cardiac, Cells, Cultured (PMID 9751683)
- Propranolol inhibits the reaction [Norepinephrine results in increased apoptotic process], in Heart, Endothelial Cells, Cells, Cultured (PMID 14732211)
- Propranolol results in increased apoptotic process, in Myoblasts, Cardiac, Cell Line (PMID 35738838)
- Propranolol affects calcium-mediated signaling, in Heart (PMID 11129949)
- Propranolol inhibits the reaction [Synephrine results in increased cAMP biosynthetic process], in Liver (PMID 24287564)
- Propranolol inhibits the reaction [[Synephrine results in increased cAMP biosynthetic process] which results in increased secretion of Cyclic AMP], in Liver (PMID 24287564)
- Propranolol results in increased cell population proliferation, in Colon (PMID 407708)
- Acetylcysteine inhibits the reaction [Propranolol results in decreased cellular metabolic process], in Myoblasts, Cardiac, Cell Line (PMID 35738838)
- Fat Emulsions, Intravenous inhibits the reaction [Propranolol results in decreased cellular metabolic process], in Myoblasts, Cardiac, Cell Line (PMID 35738838)
- Propranolol results in decreased cellular metabolic process, in Myoblasts, Cardiac, Cell Line (PMID 35738838)
- Propranolol inhibits the reaction [Ketamine affects excitatory postsynaptic potential], in Hippocampus (PMID 12384261)
- Propranolol results in decreased excitatory postsynaptic potential, in Somatosensory Cortex, Pyramidal Cells (PMID 8385746)
- Propranolol inhibits the reaction [Terbutaline results in increased glial cell fate commitment], in Neural Stem Cells, Cells, Cultured (PMID 29524569)
- 16,16-Dimethylprostaglandin E2 inhibits the reaction [[Epinephrine co-treated with Propranolol] results in increased glycogen catabolic process], in Hepatocytes, Cells, Cultured (PMID 3238002)
- Dinoprostone inhibits the reaction [[Epinephrine co-treated with Propranolol] results in increased glycogen catabolic process], in Hepatocytes, Cells, Cultured (PMID 3238002)
- [Epinephrine co-treated with Propranolol] results in increased glycogen catabolic process, in Hepatocytes, Cells, Cultured (PMID 3238002)
- Pertussis Toxin inhibits the reaction [16,16-Dimethylprostaglandin E2 inhibits the reaction [[Epinephrine co-treated with Propranolol] results in increased glycogen catabolic process]], in Hepatocytes, Cells, Cultured (PMID 3238002)
- Pertussis Toxin inhibits the reaction [Dinoprostone inhibits the reaction [[Epinephrine co-treated with Propranolol] results in increased glycogen catabolic process]], in Hepatocytes, Cells, Cultured (PMID 3238002)
- [Phentolamine co-treated with Propranolol] inhibits the reaction [Epinephrine results in increased glycogen catabolic process], in Liver (PMID 2989959)
- Propranolol inhibits the reaction [Epinephrine results in increased glycogen catabolic process], in Liver, Hepatocytes, Cells, Cultured (PMID 6105987)
- Propranolol inhibits the reaction [Dopamine results in increased glycosylation], in Hippocampus (PMID 6148936)
- Propranolol inhibits the reaction [ginsenoside Re results in decreased intestine smooth muscle contraction], in Jejunum (PMID 24658813)
- Propranolol inhibits the reaction [AZ 002 results in increased lipid catabolic process], in Adipocytes (PMID 8699633)
- Propranolol inhibits the reaction [Cyclic AMP results in increased lipid catabolic process], in Adipose Tissue, Adipocytes (PMID 1659919)
- Propranolol inhibits the reaction [Epinephrine results in increased lipid catabolic process], in Epididymis, Adipose Tissue (PMID 1193734)
- Propranolol inhibits the reaction [Norepinephrine results in increased lipid catabolic process] (PMID 2252613)
- Propranolol inhibits the reaction [Phenylephrine promotes the reaction [Bucladesine results in increased lipid catabolic process]], in Adipocytes (PMID 6321260)
- Propranolol inhibits the reaction [Phenylephrine results in increased lipid catabolic process], in Adipocytes (PMID 6321260)
- Propranolol inhibits the reaction [Theophylline results in increased lipid catabolic process], in Epididymis, Adipose Tissue (PMID 1193734)
- Propranolol inhibits the reaction [Theophylline results in increased lipid catabolic process], in Adipose Tissue, Adipocytes (PMID 1659919)
- Propranolol results in decreased lipid catabolic process, in Liver (PMID 7306070)
- Propranolol inhibits the reaction [Hydrogen Peroxide results in increased membrane lipid catabolic process], in Liver, Subcellular Fractions (PMID 7474556)
- Propranolol inhibits the reaction [Isoproterenol results in increased membrane lipid catabolic process], in Myocardium (PMID 21191138)
- Propranolol inhibits the reaction [[NADP co-treated with adenosine diphosphate-ferric chelate] results in increased membrane lipid catabolic process], in Microsomes, Liver (PMID 7767939)
- Propranolol results in decreased membrane lipid catabolic process, in Myocardium (PMID 6825817)
- Propranolol results in decreased membrane lipid catabolic process, in Heart, Subcellular Fractions (PMID 7474556)
- Propranolol results in decreased membrane lipid catabolic process, in Heart (PMID 8135864)
- Propranolol inhibits the reaction [EDN1 protein results in increased mitotic cell cycle], in Aorta, Muscle, Smooth, Vascular, Cells (PMID 7679155)
- Propranolol results in decreased mitotic cell cycle, in Aorta, Muscle, Smooth, Vascular, Cells (PMID 7679155)
- Propranolol inhibits the reaction [Terbutaline results in increased negative regulation of neuroblast proliferation], in Neural Stem Cells, Cells, Cultured (PMID 29524569)
- Propranolol inhibits the reaction [Ozone results in increased neutrophil activation involved in immune response], in Lung, Neutrophils (PMID 29247675)
- Propranolol results in increased positive regulation of blood pressure, in Liver, Portal System (PMID 24287564)
- Propranolol inhibits the reaction [Synephrine results in increased positive regulation of glucose catabolic process to lactate via pyruvate], in Liver (PMID 24287564)
- Propranolol inhibits the reaction [[Synephrine results in increased positive regulation of glucose catabolic process to lactate via pyruvate] which results in decreased secretion of Pyruvic Acid], in Liver (PMID 24287564)
- Propranolol inhibits the reaction [[Synephrine results in increased positive regulation of glucose catabolic process to lactate via pyruvate] which results in increased secretion of Lactic Acid], in Liver (PMID 24287564)
- Propranolol inhibits the reaction [Synephrine results in increased positive regulation of glycogen catabolic process], in Liver (PMID 24287564)
- Propranolol inhibits the reaction [[Synephrine results in increased positive regulation of glycogen catabolic process] which results in increased secretion of Glucose], in Liver (PMID 24287564)
- Propranolol results in increased positive regulation of oxygen metabolic process, in Liver (PMID 24287564)
- [Propranolol results in increased positive regulation of oxygen metabolic process] which results in increased uptake of Oxygen, in Liver (PMID 24287564)
- Propranolol inhibits the reaction [Synephrine results in increased positive regulation of release of sequestered calcium ion into cytosol], in Liver (PMID 24287564)
- Propranolol inhibits the reaction [[Synephrine results in increased positive regulation of release of sequestered calcium ion into cytosol] which results in increased secretion of Calcium], in Liver (PMID 24287564)
- [Propranolol co-treated with Dinoprostone] results in decreased positive regulation of urine volume, in Cerebral Ventricles (PMID 651014)
- Propranolol inhibits the reaction [Dinoprostone results in increased positive regulation of urine volume], in Cerebral Ventricles (PMID 651014)
- Propranolol promotes the reaction [Dinoprostone results in decreased positive regulation of urine volume], in Cerebral Ventricles (PMID 651014)
- Propranolol inhibits the reaction [Ozone results in increased positive regulation of vascular permeability], in Lung, Blood Vessels (PMID 29247675)
- Fat Emulsions, Intravenous inhibits the reaction [[Propranolol affects reactive oxygen species metabolic process] which results in increased abundance of Reactive Oxygen Species], in Myoblasts, Cardiac, Cell Line (PMID 35738838)
- Propranolol affects reactive oxygen species metabolic process, in Myoblasts, Cardiac, Cell Line (PMID 35738838)
- [Propranolol affects reactive oxygen species metabolic process] which results in increased abundance of Reactive Oxygen Species, in Myoblasts, Cardiac, Cell Line (PMID 35738838)
- Epinephrine affects the reaction [Propranolol results in decreased regulation of blood pressure], in Bone Marrow (PMID 16227646)
- Epinephrine inhibits the reaction [Propranolol results in decreased regulation of blood pressure], in Carotid Arteries (PMID 16227646)
- Isoproterenol inhibits the reaction [Propranolol results in decreased regulation of blood pressure], in Carotid Arteries (PMID 16227646)
- Isoproterenol inhibits the reaction [Propranolol results in decreased regulation of blood pressure], in Bone Marrow (PMID 16227646)
- Norepinephrine inhibits the reaction [Propranolol results in decreased regulation of blood pressure], in Carotid Arteries (PMID 16227646)
- Norepinephrine inhibits the reaction [Propranolol results in decreased regulation of blood pressure], in Bone Marrow (PMID 16227646)
- Propranolol affects the reaction [Cnidarian Venoms results in increased regulation of blood pressure], in Arteries (PMID 4396129)
- [Propranolol co-treated with bunazosin] results in decreased regulation of blood pressure, in Cardiovascular System (PMID 20523)
- [Propranolol co-treated with Pentobarbital] results in decreased regulation of blood pressure, in Blood Vessels (PMID 2900909)
- [Propranolol co-treated with Phenoxybenzamine] results in decreased regulation of blood pressure, in Cardiovascular System (PMID 20523)
- [Propranolol co-treated with Phentolamine] results in decreased regulation of blood pressure, in Cardiovascular System (PMID 20523)
- [Propranolol co-treated with Urethane] results in increased regulation of blood pressure, in Blood Vessels (PMID 2900909)
- Propranolol inhibits the reaction [Dinoprostone results in increased regulation of blood pressure], in Cardiovascular System (PMID 8014372)
- Propranolol inhibits the reaction [Epinephrine results in decreased regulation of blood pressure], in Blood Vessels (PMID 618731)
- Propranolol inhibits the reaction [Isoproterenol results in decreased regulation of blood pressure], in Cardiovascular System (PMID 10556671)
- Propranolol inhibits the reaction [Isoproterenol results in decreased regulation of blood pressure], in Blood Vessels (PMID 2900909)
- Propranolol inhibits the reaction [Nicotine results in decreased regulation of blood pressure], in Kidney, Blood Vessels (PMID 18533147)
- Propranolol inhibits the reaction [Nitric Oxide deficiency results in increased regulation of blood pressure], in Cardiovascular System (PMID 17610863)
- Propranolol results in decreased regulation of blood pressure, in Cardiovascular System (PMID 11129949, 3546119, 7197111)
- Propranolol results in decreased regulation of blood pressure, in Carotid Arteries (PMID 16227646)
- Propranolol results in decreased regulation of blood pressure, in Bone Marrow (PMID 16227646)
- Propranolol affects the reaction [Isoproterenol results in increased regulation of heart rate], in Heart (PMID 3018073)
- [Propranolol co-treated with Pentobarbital] results in decreased regulation of heart rate, in Heart (PMID 2900909)
- Propranolol inhibits the reaction [amezinium results in increased regulation of heart rate], in Heart (PMID 7197970)
- Propranolol inhibits the reaction [bunazosin results in increased regulation of heart rate], in Heart (PMID 20523)
- Propranolol inhibits the reaction [Dinoprostone results in increased regulation of heart rate], in Cardiovascular System (PMID 8014372)
- Propranolol inhibits the reaction [Dobutamine affects regulation of heart rate], in Heart (PMID 2995648)
- Propranolol inhibits the reaction [Isoproterenol results in increased regulation of heart rate], in Heart (PMID 2900909)
- Propranolol inhibits the reaction [Muscimol results in increased regulation of heart rate], in Cardiovascular System (PMID 8014372)
- Propranolol inhibits the reaction [Phenoxybenzamine results in increased regulation of heart rate], in Heart (PMID 20523)
- Propranolol inhibits the reaction [Phentolamine results in increased regulation of heart rate], in Heart (PMID 20523)
- Propranolol results in decreased regulation of heart rate, in Heart (PMID 11039, 11129949, 1714002)
- Propranolol results in decreased regulation of heart rate, in Cardiovascular System (PMID 1660548)
- Propranolol affects regulation of membrane potential, in Mesenteric Veins (PMID 7114244)
- Crotalid Venoms promotes the reaction [Propranolol affects regulation of muscle contraction], in Heart Atria (PMID 33238178)
- Propranolol affects regulation of muscle contraction, in Heart Atria (PMID 33238178)
- [Propranolol co-treated with AVP protein co-treated with Aldosterone] results in increased renal sodium excretion, in Kidney (PMID 11039)
- Propranolol results in increased renal sodium excretion, in Cerebral Ventricles (PMID 21732)
- Propranolol inhibits the reaction [Isoproterenol results in increased response to oxidative stress], in Myocardium (PMID 21191138)
- Propranolol results in decreased response to oxidative stress, in Myocardium (PMID 10813385)
- Propranolol inhibits the reaction [Parathion affects serotonin metabolic process], in Pineal Gland (PMID 10685507)
- Propranolol inhibits the reaction [[Parathion affects serotonin metabolic process] which results in decreased abundance of Serotonin], in Pineal Gland (PMID 10685507)
- Propranolol inhibits the reaction [Methoxamine results in increased vasoconstriction], in Mesenteric Arteries (PMID 8872063, 8884459)
- Propranolol inhibits the reaction [Nitric Oxide deficiency promotes the reaction [Calcium Chloride results in increased vasoconstriction]], in Aorta (PMID 17610863)
- Propranolol inhibits the reaction [Nitric Oxide deficiency promotes the reaction [Calcium Chloride results in increased vasoconstriction]], in Mesenteric Arteries (PMID 17610863)
- Propranolol inhibits the reaction [Norepinephrine results in increased vasoconstriction], in Mesenteric Arteries (PMID 8872063, 8884459)
- Propranolol inhibits the reaction [Norepinephrine results in increased vasoconstriction], in Hindlimb (PMID 9315342)
- Propranolol inhibits the reaction [Oxygen deficiency results in increased vasoconstriction], in Lung, Blood Vessels (PMID 2799109)
- Propranolol results in increased vasoconstriction, in Viscera, Blood Vessels (PMID 2583690)
- Propranolol results in increased vasoconstriction, in Blood Vessels (PMID 2799109)
- Propranolol inhibits the reaction [Cocaine results in increased vasodilation], in Hindlimb (PMID 12730277)
- Propranolol inhibits the reaction [Nitric Oxide deficiency inhibits the reaction [Acetylcholine results in increased vasodilation]], in Mesenteric Arteries (PMID 17610863)
- Propranolol inhibits the reaction [Tobacco Smoke Pollution results in increased vasodilation], in Pia Mater, Arterioles (PMID 9707209)
- Propranolol results in decreased vasodilation, in Muscle, Skeletal, Blood Vessels (PMID 3598052)
- Fat Emulsions, Intravenous inhibits the reaction [Propranolol results in decreased wound healing, spreading of cells], in Myoblasts, Cardiac, Cell Line (PMID 35738838)
- Propranolol results in decreased wound healing, spreading of cells, in Myoblasts, Cardiac, Cell Line (PMID 35738838)
